MNXR154539: Dipeptide transport via ABC system ala-his

Reaction: Ala-His [side 1] + H(+) [side 1] + ADP [side 1] + phosphate [side 1] = Ala-His [side 2] + ATP [side 1] + H2O [side 1]
Mass and charge balanced. Transport between compartments.
Compounds:
- Ala-His (MNXM1092538; biggM:ala_his)
- H(+) (MNXM1; mnx:PROTON), H, charge 1, SMILES [H+]
- ADP (MNXM40333; chebi:456216), C10H12N5O10P2, charge -3, SMILES NC1=NC=NC2=C1N=CN2[C@@H]1O[C@H](COP(=O)([O-])OP(=O)([O-])[O-])[C@@H](O)[C@H]1O
- phosphate (MNXM9; chebi:43474), HO4P, charge -2, SMILES [H]OP(=O)([O-])[O-]
- ATP (MNXM3; chebi:30616), C10H12N5O13P3, charge -4, SMILES NC1=NC=NC2=C1N=CN2[C@@H]1O[C@H](COP(=O)([O-])OP(=O)([O-])OP(=O)([O-])[O-])[C@@H](O)[C@H]1O
- H2O (WATER; mnx:WATER), H2O, charge 0, SMILES [H]O[H]

The same reaction in each source database:
- BiGG ALAHIStr (Dipeptide transport via ABC system ala-his): ADP C10H12N5O10P2 [cytosol] + H+ [cytosol] + Phosphate [cytosol] + Ala-His [cytosol] = ATP C10H12N5O13P3 [cytosol] + H2O H2O [cytosol] + Ala-His [extracellular]
